PuuR regulon
Thermosipho africanus TCF52B, RegPrecise 3

Biological process: Spermidine biosynthesis
Effector: Putrescine
Regulator family: XRE
Regulator locus tag: THA_1405
Regulog: PuuR - Thermotogales
Regulator type: Transcription factor
Size: 7 genes in 1 operons
Method: comparative genomics reconstruction; positions are relative to the first gene's start codon

Regulated operons:
Operon puuR-speD-speE-potF-potA-potB-potC
  Sites: ATGTTCTGTATCATAGACAT at -59 (score 4.5); TTGTTCAGTATTATAGACAT at -36 (score 5.6)
  puuR (THA_1405): Predicted transcriptional regulator of spermidine biosynthesis, Xre family
  speD (THA_1404): S-adenosylmethionine decarboxylase proenzyme (EC 4.1.1.50), prokaryotic class 1B
  speE (THA_1403): Spermidine synthase (EC 2.5.1.16)
  potF (THA_1402): Spermidine Putrescine ABC transporter putrescine-binding protein PotF (TC 3.A.1.11.2)
  potA (THA_1401): Spermidine Putrescine transport ATP-binding protein PotA (TC 3.A.1.11.1)
  potB (THA_1400): Spermidine Putrescine ABC transporter permease component PotB (TC 3.A.1.11.1)
  potC (THA_1399): Spermidine Putrescine ABC transporter permease component potC (TC_3.A.1.11.1)
